Compound: Sakuranin
KEGG compound C17391
Also called: NSC 407308

Properties
* Formula: C22H24O10
* Exact mass: 448.1369
* Mol weight: 448.42

Classification
* Lipids > PK  Polyketides > PK12 Flavonoids > PK1214 Flavanones
* Glycosides > O-glycosides > Flavonoid glycosides > Flavanones

Cross-references
* CAS: 529-39-5
* PubChem: 96023744
* ChEBI: 81054
* LIPIDMAPS: LMPK12140564
* KNApSAcK: C00008219
* NIKKAJI: J14.374J
